Organism: Mycolicibacterium paratuberculosis (strain ATCC BAA-968 / K-10) (Mycobacterium paratuberculosis)

Member: tRNA (guanine-N(7)-)-methyltransferase, gene trmB (MAP_3643c), UniProt Q73TS5, EC 2.1.1.33
  guanosine(46) in tRNA + S-adenosyl-L-methionine = N(7)-methylguanosine(46) in tRNA + S-adenosyl-L-homocysteine [RHEA:42708]
  Evidence for the pathway: by sequence model

Pathway: N(7)-methylguanine-tRNA biosynthesis (trna modification) in Mycolicibacterium paratuberculosis (strain ATCC BAA-968 / K-10) (Mycobacterium paratuberculosis).
